Type: protein
Organism: Homo sapiens

Curated causal relations that act on it:
1. PRKCA (Protein kinase C alpha type) down-regulates the activity of [this protein] by phosphorylation at Thr172 (YGVPFLEtSAKTGMN).
  Evidence (PMID 29312551; Homo sapiens, PC-14 cell; done): We also show that [this protein] is phosphorylated by protein kinase Cα (PKCα) at threonine 172 (T172), leading to attenuation of its GTP-bound state, and impairment of the [this protein]-mediated exocytosis of TIMP1, and thus reduces its suppression activity on lung cancer cell motility.
  Evidence (PMID 29312551; Homo sapiens): PKCalpha phosphorylates [this protein] on threonine 172. These data therefore supported a mechanism by which PKCalpha blocks [this protein] mediated cargos secretion by facilitating the dissociation of phosphorylated [this protein] from its targeting vesicles.

Regulated entity: RAB37
Identifier: Q96AX2
Protein name: Ras-related protein Rab-37